MNXR101578: Phosphatidylinositol-4-phosphate 3-kinase

Reaction: 1D-myo-inositol 3,4-bisphosphate (MNXM1102961) + H(+) (MNXM1) + ADP (MNXM40333) = 1D-myo-inositol 4-phosphate (MNXM2063) + ATP (MNXM3)
Mass and charge balanced.
Compounds:
- 1D-myo-inositol 3,4-bisphosphate (MNXM1102961; chebi:83241), C6H10O12P2, charge -4, SMILES O=P([O-])([O-])O[C@H]1[C@H](O)[C@@H](O)[C@H](O)[C@H](O)[C@@H]1OP(=O)([O-])[O-]
- H(+) (MNXM1; mnx:PROTON), H, charge 1, SMILES [H+]
- ADP (MNXM40333; chebi:456216), C10H12N5O10P2, charge -3, SMILES NC1=NC=NC2=C1N=CN2[C@@H]1O[C@H](COP(=O)([O-])OP(=O)([O-])[O-])[C@@H](O)[C@H]1O
- 1D-myo-inositol 4-phosphate (MNXM2063; chebi:58469), C6H11O9P, charge -2, SMILES O=P([O-])([O-])O[C@H]1[C@H](O)[C@@H](O)[C@H](O)[C@H](O)[C@@H]1O
- ATP (MNXM3; chebi:30616), C10H12N5O13P3, charge -4, SMILES NC1=NC=NC2=C1N=CN2[C@@H]1O[C@H](COP(=O)([O-])OP(=O)([O-])OP(=O)([O-])[O-])[C@@H](O)[C@H]1O

The same reaction in each source database:
- BiGG MI4PK (Phosphatidylinositol-4-phosphate 3-kinase): ADP C10H12N5O10P2 + H+ + 1D-myo-Inositol 3,4-bisphosphate = ATP C10H12N5O13P3 + 1D-myo-Inositol 4-phosphate
